PEX1
Type: protein
Organism: Homo sapiens
Identifier: O43933
Protein name: Peroxisomal ATPase PEX1

Targets:
1. PEX1 up-regulates Protein_localization_to_peroxisome (phenotype) (indirect). PMID 26476099
2. PEX1 up-regulates the activity of PEX5 by binding. PMID 16314507